Pathway: L-isoleucine biosynthesis
Organism: Oryza sativa subsp. japonica (Rice)

Class: Amino-acid biosynthesis

Sub-pathway: L-isoleucine from 2-oxobutanoate
Step 1 of 4: Acetolactate synthase 1, chloroplastic, gene ALS1 (Os02g0510200), UniProt Q6K2E8, EC 2.2.1.6
  2 pyruvate + H(+) = (2S)-2-acetolactate + CO2 [RHEA:25249]
  Cofactors: Mg(2+), thiamine diphosphate
  Location: Plastid, chloroplast
Step 1 of 4: Probable acetolactate synthase 2, chloroplastic, gene ALS2 (Os04g0389800), UniProt Q7XKQ8, EC 2.2.1.6
  2 pyruvate + H(+) = (2S)-2-acetolactate + CO2 [RHEA:25249]
  Cofactors: Mg(2+), thiamine diphosphate
  Location: Plastid, chloroplast
Step 2 of 4: Ketol-acid reductoisomerase, chloroplastic, gene Os05g0573700, UniProt Q65XK0, EC 1.1.1.86
  (2R)-2,3-dihydroxy-3-methylbutanoate + NADP(+) = (2S)-2-acetolactate + NADPH + H(+) [RHEA:22068]
  (2R,3R)-2,3-dihydroxy-3-methylpentanoate + NADP(+) = (S)-2-ethyl-2-hydroxy-3-oxobutanoate + NADPH + H(+) [RHEA:13493]
  Cofactors: Mg(2+)
  Location: Plastid, chloroplast
